# 3-geranyl-3-[(Z)-2-isocyanoethenyl]-1H-indole cyclase (12-epi-fischerindole U-forming)
KEGG reaction R12006

Equation:
3-Geranyl-3-[(Z)-2-isocyanoethenyl]-1H-indole <=> 12-epi-Fischerindole U

Compounds:
  3-Geranyl-3-[(Z)-2-isocyanoethenyl]-1H-indole (C21837, C21H24N2)
  12-epi-Fischerindole U (C21840, C21H24N2)

Enzymes:
  12-epi-fischerindole U synthase (EC 5.5.1.33)

Cross-references:
  RHEA: 56459
